thiamine biosynthesis

Organism: Saccharomyces cerevisiae S288C
Source: YeastPathways SGD 22.5

Identifier: PWY3O-17
Synonyms: vitamin B1 biosynthesis; thiamin biosynthesis
Pathway class: Thiamine Biosynthesis
Evidence: author statement, experimental
References: PMID 18161008, 22031445, 17309261, 22568620, 23048037

Summary:
Thiamin (vitamin B1) is an essential compound for all organisms. The major bioactive form of thiamin, thiamin diphosphate (TDP), is a cofactor for many enzymes involved in carbohydrate and amino acid metabolism. Bacteria, plants, and fungi are able to synthesize thiamin de novo, while animals must acquire it from the environment. Thiamin is formed from the ring structures of two aromatic compounds: 4-amino-5-hydroxymethyl-2-methylpyrimidine diphosphate (HMP-PP) and 5-(2-hydroxyethyl)-4-methylthiazole phosphate (HET-P). In S. cerevisiae, thiamin diphosphate is synthesized from HMP-PP and HET-P in three steps. First, HMP-PP and HET-P are condensed by Thi6p to yield thiamin monophosphate (TMP). Second, TMP is dephosphorylated to yield thiamine. This step is presumed to be catalyzed by nonspecific phosphatases in the cytosol. Third, thiamine is pyrophosphorylated by thiamin pyrophosphokinase (Thi80p) to yield TDP.

The thiazole and pyrimidine heterocycles of thiamin are derived from HET-P and HMP-PP, respectively. The underlying mechanisms for the synthesis of the thiazole and pyrimidine precursors in yeast are not yet fully understood. In S. cerevisiae, the thiazole is formed from NAD, glycine, and a cysteine residue from the active site of thiazole synthase (Thi4p). This unusual suicide mechanism results in a single turnover capacity for Thi4p. Likewise, the pyrimidine ring is formed from histidine and pyridoxal phosphate via the action of THI5 family enzymes, and may also involve a suicide mechanism where histidine is supplied from the active site of Thi5p. The single turnover capacity of Thi4p and Thi5p is speculated to balance the provision of thiazole and pyramidine heterocycles and provide an alternate regulatory mechanism for thiamin biosynthesis in yeast (see [PMID 23048037]).

References: [PMID 18161008][PMID 17309261][PMID 22031445][PMID 22568620][PMID 23048037]

Steps:
1. phosphate [out] => phosphate [in] (RXN3O-9804; location: plasma membrane (sensu Fungi), cytosol to mitochondrial lumen)
   enzyme: mitochondrial phosphate carrier protein, encoded by PIC2 (YER053C), MIR1 (YJR077C)
2. ATP + 4-amino-2-methyl-5-pyrimidinemethanol => H+ + ADP + 4-amino-2-methyl-5-(phosphooxymethyl)pyrimidine (EC 2.7.1.49; OHMETPYRKIN-RXN)
   enzyme: HMP kinase, encoded by THI20 (YOL055C); evidence: experimental, PMID 15967475, 18028398, 21904031
   enzyme: hydroxymethylpyrimidine (HMP) kinase, encoded by THI21 (YPL258C); evidence: experimental, PMID 10383756, 15614489
3. 4-amino-2-methyl-5-(phosphooxymethyl)pyrimidine + ATP => 4-amino-2-methyl-5-(diphosphomethyl)pyrimidine + ADP (EC 2.7.4.7; PYRIMSYN3-RXN)
   enzyme: HMP-P kinase, encoded by THI20 (YOL055C); evidence: experimental, PMID 15967475, 21904031, 18028398
   enzyme: putative phosphomethylpyrimidine kinase, encoded by THI22 (YPR121W)
   enzyme: hydroxymethylpyrimidine phosphate (HMP-P) kinase, encoded by THI21 (YPL258C); evidence: experimental, PMID 10383756, 15614489
4. reaction without a stored equation (RXN3O-401)
5. ADP-5-ethyl-4-methylthiazole-2-carboxylate + H2O => AMP + 4-methyl-5-(2-phosphooxyethyl)thiazole + CO2 + H+ (RXNQT-4301)
   enzyme: 4-methyl-5-(2-phosphonooxyethyl)thiazole synthase, encoded by THI4 (YGR144W); evidence: experimental, PMID 22031445
6. 4-methyl-5-(2-phosphooxyethyl)thiazole + 4-amino-2-methyl-5-(diphosphomethyl)pyrimidine + H+ => thiamine phosphate + diphosphate (EC 2.5.1.3; THI-P-SYN-RXN)
   enzyme: TMP diphosphorylase, encoded by THI6 (YPL214C); inhibited by p-chloromercuribenzoate; evidence: experimental, PMID 8394314, 7982968
   follows step 3
7. thiamine phosphate + H2O => thiamine + phosphate (EC 3.1.3.100; RXNQT-4191)
   enzyme: Digs Into Agar, encoded by DIA3 (YDL024C)
   enzyme: acid phosphatase, encoded by PHO12 (YHR215W), PHO5 (YBR093C), PHO3 (YBR092C)
8. thiamine + ATP => H+ + thiamine diphosphate + AMP (EC 2.7.6.2; THIAMIN-PYROPHOSPHOKINASE-RXN)
   enzyme: thiamine pyrophosphokinase, encoded by THI80 (YOR143C); evidence: experimental, PMID 8394343

Genes (13): PIC2, MIR1, THI20, THI21, THI22, THI4, THI6, DIA3, PHO12, PHO5, PHO3, THI80, THI13
